Exchange and demand reactions in an organism that the file does not name
Subsystem of OptFlux repository model iCA1273, a genome-scale metabolic model of an organism that the file does not name. It holds 307 reactions.

Boundary reactions, cytosol, leaves the system: 4 Hydroxy benzyl alcohol; 5' deoxyribose; Aminoacetaldehyde; 4 hydroxy 5 methyl 3 2H furanone; Oxamate.

Boundary reactions, extra_organism, leaves the system: R Propane 1 2 diol; S Propane 1 2 diol; 1 4 alpha D glucan; 1 5 Diaminopentane; 2' 3' Cyclic AMP; 2' 3' Cyclic CMP; 2' 3' Cyclic GMP; 2' 3' Cyclic UMP; 2 3 diaminopropionate; meso 2 6 Diaminoheptanedioate; 2 Dehydro 3 deoxy D gluconate; 3 4 Dihydroxyphenylacetaldehyde; 3' AMP; 3' cmp; 3' GMP; 3 hydroxycinnamic acid; 3 3 hydroxy phenyl propionate; 3' UMP; 4 Aminobutanoate; 4 Hydroxyphenylacetaldehyde; 5 Dehydro D gluconate; L alanine D glutamate meso 2 6 diaminoheptanedioate D alanine; L alanine D glutamate meso 2 6 diaminoheptanedioate; Acetate; Acetoacetate; Acetaldehyde; N Acetyl D galactosamine 1 phosphate; N Acetyl D galactosamine; N Acetyl D glucosamine 1 phosphate; N Acetyl D glucosamine; N Acetyl D mannosamine; N Acetylmuramate; N Acetylneuraminate; O Acetyl L serine; Adenine; Adenosine; Adenosylcobalamin; silver; Agmatine; 2 Oxoglutarate; beta Alanine; D Alanine; L Alanine; D Alanyl D alanine; D Allose; Allantoin; AMP; N Acetyl D glucosamine anhydrous N Acetylmuramic acid; L Arabinose; aerobactin minus Fe3; Aerobactin; L Arginine; L Ascorbate; L Asparagine; arsenite; L Aspartate; Butyrate n C4 0; butanesulfonate; Cobinamide; Cadmium; Cys Gly; Choline; Citrate; CMP; coprogen; coprogen unloaded no Fe III; L Carnitine; Cytosine; Cu+; Hydrogen cyanide CHN; Cyanate CNO; D Cysteine; L Cysteine; Cytidine; Deoxyadenosine; dAMP; Decanoate n C10 0; dCMP; Deoxycytidine; Dodecanoate n C12 0; dGMP; Deoxyguanosine; Dihydroxyacetone; dIMP; Deoxyinosine; Dimethyl sulfide; Dimethyl sulfoxide; Dopamine; dTMP; dUMP; Deoxyuridine; Enterochelin; Ethanolamine; ethanesulfonate; Ethanol; D Fructose 6 phosphate; Formaldehyde; Fe III dicitrate; ferric 2 3 dihydroxybenzoylserine; Fe III hydroxamate; Fe III hydoxamate unloaded; Ferrichrome; Ferrichrome minus Fe III; Fe enterobactin; ferroxamine; ferroxamine minus Fe 3; Formate; D Fructose; fructoselysine; D Fructuronate; L Fucose; Fumarate; D Glucose 1 phosphate; sn Glycero 3 phosphocholine; sn Glycero 3 phosphoethanolamine; Glycerophosphoglycerol; sn Glycero 3 phospho 1 inositol; Glycerophosphoserine; D Glucose 6 phosphate; alpha D Galactose 1 phosphate; beta D Galactose; D Galactose; D Galactarate; D Galactonate; L Galactonate; Galactitol; D Galacturonate; D Glucosamine 6 phosphate; D Glucosamine; gamma butyrobetaine; GDP; D Gluconate; D Glucarate; D Glucuronate 1 phosphate; D Glucuronate; L Glutamine; L Glutamate; Glycine; D Glyceraldehyde; Glycine betaine; Glycerol 2 phosphate; Glycerol 3 phosphate; R Glycerate; Glycerol; Glycolate; GMP; Guanosine; Oxidized glutathione; Reduced glutathione; GTP.

Boundary reactions, extra_organism, leaves the system: Guanine; H2; Hydrogen peroxide; Hydrogen sulfide; hepta acylated core oligosaccharide lipid A E. coli; hepta acylated KDO 2 lipid A; Hexadecanoate n C16 0; Hexadecenoate n C16 1; Hg2+; L Histidine; L Homoserine; Hexanoate n C6 0; Hypoxanthine; L Idonate; L Isoleucine; IMP; Indole; myo Inositol; Inosine; Isethionic acid; KDO 2 lipid IV A; D Lactate; L Lactate; Lactose; L Leucine; L Lysine; L Lyxose; D Malate; L Malate; Maltose; Maltohexaose; Maltopentaose; Maltotriose; Maltotetraose; D Mannose 6 phosphate; D Mannose; 2 alpha D Mannosyl D glycerate; Melibiose; D Methionine; L Methionine; L methionine R sulfoxide; L Methionine Sulfoxide; myo Inositol hexakisphosphate; S Methyl L methionine; D Mannitol; methanesulfonate; Nitrous oxide; Nicotinate; nickel; NMN; Nitrite; Nitrate; Nitric oxide NO; Superoxide anion; octadecanoate n C18 0; octadecenoate n C18 1; octanoate n C8 0; Ornithine; Orotate; Phenylacetaldehyde; Phenethylamine; L Phenylalanine; Protoheme; R Pantothenate; Propionate n C3 0; Propanal; Phenylpropanoate; Phosphonate; L Proline; L Prolinylglycine; psicoselysine; O Phospho L serine; Putrescine; Pyruvate; alpha D Ribose 5 phosphate; D Ribose; L Rhamnose; D Sorbitol; D Serine; L Serine; Shikimate; sulfur dioxide; Sulfite; Spermidine; Succinate; Sucrose; sulfoacetate; L tartrate; Taurine; Thiocyanate CNS; Thiamin; L Threonine; L Threonine O 3 phosphate; Thymine; Thymidine; trimethylamine; Trimethylamine N oxide; Trehalose; L Tryptophan; Thiosulfate; tetradecanoate n C14 0; tetradecenoate n C14 1; Tyramine; L Tyrosine; Phosphotyrosine; UDP N acetyl D glucosamine; UDP N acetyl D galactosamine; UDPglucose; UDPgalactose; UDP D glucuronate; UMP; Uracil; Urea; Uridine; L Valine; Xanthine; Xanthosine 5' phosphate; Xanthosine; D Xylose; L Xylulose; Cellobiose; Salicin; Raffinose; D Galactosamine; 3 Hydroxyphenylacetic acid; 4 Hydroxyphenylacetic acid; Phenylacetic acid; Penicillin G; 6 Aminopenicillanic acid; 3 Nitrotyramine.

Boundary reactions, extra_organism, both ways: Calcium; Cob I alamin; Chloride; CO2; Co2+; Cu2+; Fe2+; Fe3+; D Glucose; H2O; H+; potassium; magnesium; Mn2+; Molybdate; Sodium; Ammonium; O2; Phosphate; Sulfate; tungstate; Zinc.